Intricate bidirectional interactions between the gut microbiota and the host immune system
The Role of the Gut Microbiome in Non-Hodgkin Lymphoma (NHL): A Focus on Diffuse Large B-Cell Lymphoma, Follicular Lymphoma, Cutaneous T-Cell Lymphoma, and NK/T-Cell Lymphoma. Magdalena Łyko, et al. Cancers (Basel). 2025 May;17(10). PMC12110234, F1

The intricate bidirectional interactions between the gut microbiota and the host immune system. Regarding the innate immune system, the gut microbiota modulates innate immunity through several molecular and cellular mechanisms: Akkermansia muciniphila can influence the secretion of antimicrobial peptides (AMPs) by intestinal epithelial cells. Pattern recognition receptors (PRRs), such as Toll-like receptors (TLRs) and NOD-like receptors (NLRs), are activated by microbial-derived ligands. These interactions initiate inflammatory responses by upregulating immune gene transcription. Bacteroides fragilis engages TLR1/TLR2 heterodimers and Dectin-1, stimulating the PI3K signaling pathway and promoting anti-inflammatory gene expression. NLRs, including NLRP6 inflammasome, are activated by microbial metabolites, such as taurine, histamine, and spermine, leading to IL-18 production and AMP secretion, thus shaping intestinal microbiota composition. Outer membrane vesicles (OMVs) from Bacteroides stimulate IL-10 production by dendritic cells (DCs) and enhance macrophage phagocytic activity. Natural killer (NK) cells express RORγt and IL-22 in response to commensal microbiota-derived cues. Concerning the adaptive immune system, the adaptive immune compartment is also tightly regulated by gut microbiota-derived signals: Foxp3⁺ regulatory T-cells (Tregs) promote B-cell maturation and secretory IgA (sIgA) production, contributing to microbiota homeostasis and immune tolerance. CD8⁺ cytotoxic T lymphocytes (CTLs) and Tc17 cells are activated by microbial metabolites, such as butyrate, which inhibits histone deacetylases (HDACs), thereby enhancing IFN-γ and granzyme B expression. T helper 17 (Th17) cells are induced by the adhesion of segmented filamentous bacteria (SFB) to intestinal epithelial cells (IECs), contributing to mucosal immunity. T follicular helper (Tfh) cells, modulated by microbiota, are essential for plasma cell and memory B-cell differentiation. Short-chain fatty acids (SCFAs) regulate both the size and suppressive function of the Treg pool, linking microbial metabolism to immune modulation. This diagram underscores the dynamic crosstalk between host immunity and microbial ecology, essential for maintaining intestinal homeostasis. Created with BioRender.com
